MNXR138787: Retinyl ester hydrolase (9-cis)

Reaction: 9-cis-retinol (MNXM1363775) + R total 2 position (MNXM739609) = Fatty acid 9-cis-retinol (MNXM146565) + H2O (WATER)
Not balanced or not checked.
Compounds:
- 9-cis-retinol (MNXM1363775; chebi:78272), C20H30O, charge 0, SMILES CC1=C(/C=C/C(C)=C\C=C\C(C)=C\CO)C(C)(C)CCC1
- R total 2 position (MNXM739609; biggM:Rtotal2), CO2*, charge -1, SMILES [*]C(=O)[O-]
- Fatty acid 9-cis-retinol (MNXM146565; biggM:9_cis_retfa)
- H2O (WATER; mnx:WATER), H2O, charge 0, SMILES [H]O[H]

The same reaction in each source database:
- BiGG RETH1 (Retinyl ester hydrolase (9-cis)): H+ + R total 2 position + 9-cis-retinol = H2O H2O + Fatty acid 9-cis-retinol
- BiGG RETH1e (Retinyl ester hydrolase (9-cis), extracellular): H+ + R total 2 position + 9-cis-retinol = H2O H2O + Fatty acid 9-cis-retinol
